Steroid metabolism in Danio rerio (Zebrafish) (Brachydanio rerio)

Class: Steroid metabolism

Member: 11-beta-hydroxysteroid dehydrogenase type 2, gene hsd11b2, UniProt F1QLP1
  an 11beta-hydroxysteroid + NAD(+) => an 11-oxosteroid + NADH + H(+) [RHEA:53116] PMID:22796344, PMID:23042946, PMID:27927697, PMID:33387577
  cortisol + NAD(+) => cortisone + NADH + H(+) [RHEA:50208] PMID:22796344, PMID:23042946, PMID:33387577
  corticosterone + NAD(+) => 11-dehydrocorticosterone + NADH + H(+) [RHEA:42204] PMID:22796344
  11beta,17beta-dihydroxyandrost-4-ene-3-one + NAD(+) => 17beta-hydroxyandrost-4-ene-3,11-dione + NADH + H(+) [RHEA:69368] PMID:22796344, PMID:27927697
  11beta-hydroxyandrost-4-ene-3,17-dione + NAD(+) => androst-4-ene-3,11,17-trione + NADH + H(+) [RHEA:69408]
  7-oxocholesterol + NADPH + H(+) => 7beta-hydroxycholesterol + NADP(+) [RHEA:68656]
  Location: Membrane; Multi-pass membrane protein
  Evidence for the pathway: curator inference
Member: 17-beta-hydroxysteroid dehydrogenase type 3, gene hsd17b3, UniProt Q6QA32, EC 1.1.1.64
  a 17-oxo steroid + NADPH + H(+) => a 17beta-hydroxy steroid + NADP(+) [RHEA:69284] PMID:16216911, PMID:27927697
  androst-4-ene-3,17-dione + NADPH + H(+) => testosterone + NADP(+) [RHEA:14981] PMID:16216911, PMID:27927697
  3beta-hydroxyandrost-5-en-17-one + NADPH + H(+) => androst-5-en-3beta,17beta-diol + NADP(+) [RHEA:46628] PMID:16216911
  3beta-hydroxy-5alpha-androstan-17-one + NADPH + H(+) => 5alpha-androstane-3beta,17beta-diol + NADP(+) [RHEA:53480] PMID:16216911
  androst-4-ene-3,11,17-trione + NADPH + H(+) => 17beta-hydroxyandrost-4-ene-3,11-dione + NADP(+) [RHEA:53484] PMID:16216911, PMID:27927697
  11beta-hydroxyandrost-4-ene-3,17-dione + NADPH + H(+) => 11beta,17beta-dihydroxyandrost-4-ene-3-one + NADP(+) [RHEA:53488] PMID:16216911
  Location: Endoplasmic reticulum. Membrane; Single-pass membrane protein
  Evidence for the pathway: curator inference
